AT2G19050, GDSL esterase/lipase (Arabidopsis thaliana)
======================================================

Lipid-related gene in the LIPID MAPS Proteome Database (LMP010282). Gene ID 816422. UniProt O64468.

Synonyms: T20K24.6; T20K24_6
Alternate names: GDSL esterase/lipase
EC Number: 3.1.1.-
Similarity: Belongs to the 'GDSL' lipolytic enzyme family. {ECO:0000305}.
Subcellular Location: Secreted {ECO:0000305}.
BioCyc pathways: triacylglycerol degradation
GO function: hydrolase activity, acting on ester bonds (IEA)
GO process: lipid catabolic process (IEA)
GO component: extracellular region (IEA)
Domains: Lipase, GDSL